calciol (Vitamin D3)
Signalling relations curated in SPIKE. Organism: Homo sapiens.

- Member of: VitD3-VDR-RXRA (complex)
- Downstream: calciol activates (+) VDR by physical interaction [Kikuchi 2007, PMID 17433303]
- Downstream: calciol activates (+) EGFR [Cordero 2002, PMID 12181310]
- Downstream: calciol inhibits (-) SMO by physical interaction [Hoff 2006, PMID 20076617]